Nootkatone (cpd17903) in ModelSEED biochemistry

formula C15H22O, charge 0; SMILES C=C(C)[C@@H]1CC=C2CC(=O)C[C@@H](C)[C@]2(C)C1; InChIKey ZCIAZFSKBUFPBI-JMSVASOKSA-N

Synonyms: (+)-nootkatone; (4R,4aS,6R)-4,4a-dimethyl-6-(prop-1-en-2-yl)-4,4a,5,6,7,8-hexahydronaphthalen-2(3H)-one

KEGG C17914; MetaCyc CPD-18925; ChEBI 81377

Formed in:
- O2 + Nootkatol + Reduced flavin <=> 2 H2O + H+ + Flavin + Nootkatone (rxn42743)
- 2 O2 + (+)-Valencene + 2 Reduced flavin <=> 3 H2O + 2 H+ + 2 Flavin + Nootkatone (rxn45470)
- 2 O2 + (+)-Valencene + 2 reduced [NADPH--hemoprotein reductase] <=> 3 H2O + 2 H+ + Nootkatone + 2 oxidized [NADPH--hemoprotein reductase] (rxn54334)
- O2 + alpha-nootkatol + reduced [NADPH--hemoprotein reductase] <=> 2 H2O + H+ + Nootkatone + oxidized [NADPH--hemoprotein reductase] (rxn54336)